Pyruvate metabolism in Saccharomyces cerevisiae S288C
Subsystem of Smallbone2013 - Yeast metabolic model with linlog rate law (BioModels BIOMD0000000471), a genome-scale metabolic model of Saccharomyces cerevisiae S288C. It holds 7 reactions.
The model assigns no subsystems; reactions are grouped by the KEGG pathway of their KEGG reaction, so a group may be only a fragment of its pathway.

1. 2-isopropylmalate synthase
   3-methyl-2-oxobutanoate + acetyl-CoA ⇌ 2-isopropylmalate + CoA  (cell)

2. acetyl-Coa carboxylase
   acetyl-CoA + ATP + bicarbonate ⇌ ADP + malonyl-CoA + phosphate  (cell)

3. fumarase
   fumarate ⇌ (S)-malate  (cell)

4. malate dehydrogenase
   (S)-malate + NAD ⇌ NADH + oxaloacetate  (cell)

5. pyruvate carboxylase
   ATP + bicarbonate + pyruvate ⇌ ADP + oxaloacetate + phosphate  (cell)

6. homocitrate synthase
   2-oxoglutarate + acetyl-CoA ⇌ CoA + homocitrate  (cell)

7. pyruvate kinase
   ADP + phosphoenolpyruvate ⇌ ATP + pyruvate  (cell)